Pathway figure: Preparation and in vivo mechanism of C‐NPs/BT
Paper: Pathological Microenvironment‐Remodeling Nanoparticles to Alleviate Liver Fibrosis: Reversing Hepatocytes‐Hepatic Stellate Cells Malignant Crosstalk. Ling‐Feng Zhang, et al. Adv Sci (Weinh). 2025 Jan;12(4). PMC11775515, S1

Caption: The preparation and in vivo mechanism of C‐NPs/BT. Briefly, C‐NPs/BT relieve hepatocytes damage and inhibit HSC activation by eliminating oxidative stress and silencing TGF‐β signaling pathway synergistically, thereby interrupting the malignant cellular interactions. C‐NPs/BT would significantly remodel the pathological microenvironment and promote the resolution of liver fibrosis
